octanedioyl-CoA (cpd40696) in ModelSEED biochemistry

formula C29H43N7O19P3S, charge -5; SMILES CC(C)(COP(=O)([O-])OP(=O)([O-])OC[C@H]1O[C@@H](n2cnc3c(N)ncnc32)[C@H](O)[C@@H]1OP(=O)([O-])[O-])[C@@H](O)C(=O)NCCC(=O)NCCSC(=O)CCCCCCC(=O)[O-]; InChIKey DBCRIBJPCBKAME-NOQDIWQESA-I

Synonyms: 3'-phosphonatoadenosine 5'-{3-[(3R)-4-{[3-({2-[(3-carboxylatoheptanoyl)sulfanyl]ethyl}amino)-3-oxopropyl]amino}-3-hydroxy-2,2-dimethyl-4-oxobutyl] diphosphate}; octanedioyl-coenzyme A(5-); suberoyl-CoA(5-); suberoyl-coenzyme A(5-)

ChEBI 76317

Formed in:
- CoA + 3-oxodecanedioyl-CoA <=> Acetyl-CoA + octanedioyl-CoA (rxn50943)
- ATP + CoA + suberate <=> PPi + AMP + octanedioyl-CoA (rxn52823)
Consumed in:
- O2 + octanedioyl-CoA => H2O2 + (2E)-octenedioyl-CoA (rxn49516)
- H2O + octanedioyl-CoA => CoA + H+ + suberate (rxn51206)